Possible mechanisms of the effects of methane against APAP-induced hepatic injury
Methane Alleviates Acetaminophen-Induced Liver Injury by Inhibiting Inflammation, Oxidative Stress, Endoplasmic Reticulum Stress, and Apoptosis through the Nrf2/HO-1/NQO1 Signaling Pathway. Yang Feng, et al. Oxid Med Cell Longev. 2019;2019:7067619. PMC6875424, F8

Possible mechanisms of the effects of methane against APAP-induced hepatic injury. APAP induced the production of cytotoxic NAPQI, which induced oxidative stress, inflammation, and cell apoptosis. MRS could penetrate the cell membrane and protect against APAP-induced cell damage by enhancing the Nrf2-mediated antioxidant activity, downregulating NF-κB-mediated inflammation, and suppressing ERS-mediated apoptosis.

Automatic matches of the figure's words to Homo sapiens gene names (unchecked): KEAP1, APP, NQO1, SON
Automatic matches of the figure's words to Mus musculus gene names (unchecked): Keap1, 106821731, App, ap, Aap, Nqo1, Son
